(R)-pantothenate biosynthesis in Clostridium botulinum (strain Loch Maree / Type A3)

Class: Cofactor biosynthesis

Sub-pathway: (R)-pantoate from 3-methyl-2-oxobutanoate
Step 1 of 2: 3-methyl-2-oxobutanoate hydroxymethyltransferase, gene panB (CLK_3627), UniProt B1KUY7, EC 2.1.2.11
  (6R)-5,10-methylene-5,6,7,8-tetrahydrofolate + 3-methyl-2-oxobutanoate + H2O = 2-dehydropantoate + (6S)-5,6,7,8-tetrahydrofolate [RHEA:11824]
  Cofactors: Mg(2+)
  Location: Cytoplasm
  Evidence for the pathway: by sequence model

Sub-pathway: beta-alanine from L-aspartate
Step 1 of 1: Aspartate 1-decarboxylase, gene panD (CLK_3625), UniProt B1KUY5, EC 4.1.1.11
  L-aspartate + H(+) = beta-alanine + CO2 [RHEA:19497]
  Cofactors: pyruvate
  Location: Cytoplasm
  Function: Catalyzes the pyruvoyl-dependent decarboxylation of aspartate to produce beta-alanine.
  Evidence for the pathway: by sequence model

Sub-pathway: (R)-pantothenate from (R)-pantoate and beta-alanine
Step 1 of 1: Pantothenate synthetase, gene panC (CLK_3626), UniProt B1KUY6, EC 6.3.2.1
  (R)-pantoate + beta-alanine + ATP = (R)-pantothenate + AMP + diphosphate + H(+) [RHEA:10912]
  Location: Cytoplasm
  Function: Catalyzes the condensation of pantoate with beta-alanine in an ATP-dependent reaction via a pantoyl-adenylate intermediate.
  Evidence for the pathway: by sequence model
